PPP1R13B (Homo sapiens): relations recorded in Comparative Toxicogenomics Database
Gene-to-gene relations here were derived automatically, often by joining two papers through a shared chemical. They need not mean that one gene acts on the other.

PPP1R13B has its state changed by AQP7 [PMID 11972053, 32406909]; AQP9 [PMID 11972053, 19341753, 32406909]; AS3MT [PMID 28537708, 32406909]; CTSL [PMID 23968587, 32406909]; GSTO1 [PMID 16930657, 32406909]; PNP [PMID 12928150, 19248796, 32406909]; SLCO1B1 [PMID 16479312, 32406909].
PPP1R13B is affected by 2,2',5,5'-tetrachlorobiphenyl [PMID 36804509]; 2-methylcholine [PMID 21179406]; Arsenic [PMID 25304211]; Arsenic Trioxide [PMID 21461292]; FR900359 [PMID 37730182]; Licochalcone B [PMID 33647349]; all-trans-retinoic acid [PMID 20488242, 21934132, 23724009]; arsenite(3-) [PMID 32406909]; atrazine [PMID 22378314, 25929836]; benzo[a]pyrene [PMID 27901495]; bisphenol A [PMID 31601247]; cadmium dichloride [PMID 23828170]; caffeine [PMID 35688186]; cisplatin [PMID 27392435]; cypermethrin [PMID 36063984]; dicrotophos [PMID 28302478]; doxorubicin [PMID 29803840]; methyl methanesulfonate [PMID 23649840]; ozone [PMID 35430440]; paracetamol [PMID 26690555]; raloxifene hydrochloride [PMID 16202921]; sunitinib [PMID 31533062]; temozolomide [PMID 31758290]; triclosan [PMID 30510588]; urethane [PMID 28818685].
PPP1R13B is affected by valproic acid [PMID 29154799].
PPP1R13B is in a complex with G3BP1.